# MAP2K1-WWOX complex

Organism: Homo sapiens
Source: CORUM
Cell line: Jurkat cells
Purification: two hybrid; coimmunoprecipitation
Reference: PMID 21901168

The MAP2K1-WWOX complex is a master on/off switch for apoptosis in leukemia T cells.

Subunits (2):
- MAP2K1 (mitogen-activated protein kinase kinase 1): Dual specificity mitogen-activated protein kinase kinase 1
- WWOX (WW domain containing oxidoreductase): WW domain-containing oxidoreductase

Synonyms: MEK1-WWOX complex
Functions: lysosome; programmed cell death
